Renalase: a novel regulator of cardiometabolic and renal diseases
Renalase: a novel regulator of cardiometabolic and renal diseases. Anupama Vijayakumar, et al. Hypertens Res. 2022 Aug 8 ;45(10):1582-1598. PMC9358379, F2

The renalase pathway and beyond: mechanisms of action of renalase. According to the classical renalase pathway (indicated in the figure using green arrows), catecholamines trigger the synthesis and secretion of inactive prorenalase, which upon entering the circulation is activated to renalase either by a brief surge in catecholamine levels or by an increase in blood pressure. The catabolism of catecholamines to aminochromes by activated renalase affects the sympathetic nervous system, resulting in a decrease in sympathetic tone. It thereby leads to a drop in cardiac contractility and heart rate and eventually a decrease in blood pressure. However, this theory has been disproved by various research groups. The alternate mechanisms through which renalase may exert a hypotensive effect can be via two different mechanisms. a The activated renalase binds to its receptor, PMCA4b, in an organ (viz. kidney), which by some unknown mechanism facilitates a decrease in sympathetic tone leading to a drop in cardiac contractility and heart rate, finally resulting in a decrease in blood pressure (indicated in the figure using red arrows). b Renalase, by virtue of its oxidase property, converts β-NAD(P)H isomers to H2O2 and β-NAD(P)+ which might exert vasodilatory effects and reduce blood pressure (indicated in the figure using blue arrows). Dotted lines indicate pathways that require experimental confirmation. This figure was created using Microsoft PowerPoint and Inkscape. (Abbreviations: PMCA4b, plasma membrane Ca2+ ATPase 4b; β-NAD(P)H, β-nicotinamide-adenine dinucleotide phosphate reduced; β-NAD(P)+, β-nicotinamide-adenine dinucleotide phosphate)
